EC 3.2.1.B26: Sulfolobus solfataricus beta-glycosidase (BRENDA) (part 1 of 6)
KEGG pathways: Galactose metabolism; Starch and sucrose metabolism
MetaCyc pathways: cellulose degradation II (fungi); cyclobis-(1rarr6)-alpha-nigerosyl degradation; ginsenoside degradation I; ginsenoside degradation II; lactose degradation III
BRENDA pathways: cellulose degradation; ginsenoside metabolism; metabolism of disaccharids

Protein:
- Saccharolobus solfataricus, Saccharolobus solfataricus 98/2, Saccharolobus solfataricus MT4, Saccharolobus solfataricus P2, Saccharolobus solfataricus DSM 5833, Saccharolobus solfataricus MT-4 / DSM 5833 [D'Auria 1996a, Cobucci-Ponzano 2010, D'Auria 1997a, D'Auria 1999, Haseltine 1999a, Aguilar 1997, Moracci 1996, D'Auria 1997b, Cobucci-Ponzano 2002, Bismuto 2003, Grogan 1991, Shames 2000, Cobucci-Ponzano 2003, Moracci 1995, Pouwels 2000, D'Auria 1996b, Tricone 1995, Huneke 1999, Febbraio 1997, Catanzano 1998, Gloster 2006, Hamon 1996, D'Auria 1989, Noh 2009, Morana 1995]
- further papers [Santin 1996, Petzelbauer 1999, Petzelbauer 2000, Petzelbauer 2002a, Petzelbauer 2002b, Hansson 2002b, Trincone 2005, Reuter 1999, Bismuto 2004, Bismuto 1997, Corbett 2001, D'Auria 1996c, Febbraio 2003, Briante 2000, Lozinsky 2002, Bismuto 2000, Bismuto 1999, Tricone 2001, Nucci 1993, Perugino 2003]
- lacS (P22498); Saccharolobus solfataricus, Saccharolobus solfataricus P2, Saccharolobus solfataricus DSM 1617 [Hansson 2002a, Kaper 2002, Gloster 2004, Hancock 2005, Haseltine 1999b, Shin 2017, Nguyen 2016, Choi 2018]
- lacS (P22498) (i.e. Sulfolobus solfataricus); Saccharolobus solfataricus, Saccharolobus solfataricus DSM 1617 [Shin 2015]

Natural substrates and products:
- 3-O-beta-D-glucopyranosyl-D-glucopyranose + H2O -> beta-D-glucose + D-glucose (laminaribiose); Saccharolobus solfataricus [D'Auria 1996a]

Substrates and products:
- broad specificity and remarkable glucan-1,4-beta-D-glucosidase (exocellobiase) activity; Saccharolobus solfataricus [Moracci 1995]
- catalyzes transglycosylation reaction with with lactose as donor and N-acetyllactosamine as acceptor to synthesize beta-galactooligosaccharides at different temperatures. The main products are beta-D-Gal-1,6-D-GlcNAc, beta-D-Gal-1,4-D-GlcNAc and several oligosaccharides; Saccharolobus solfataricus [Reuter 1999]
- collection of information on the global and local dynamics in view of a full understanding of topology and motion hierarchy in proteins by dynamic fluorescence and site-specific labeling EPR; Saccharolobus solfataricus [Lozinsky 2002]
- during lactose conversion at 70°C galactosyl transfer to acceptors other than water competes efficiently with complete hydrolysis of substrate. This process leads to transient formation of a range of new products, mainly disaccharides and trisaccharides, and shows a marked dependence on initial substrate concentration and lactose conversion. The molar ratio of trisaccharides to disaccharides is maximal at an early stage of reaction and decreases directly proportional to increasing substrate conversion. The major transgalactosylation products of SsbetaGl are beta-D-Galp-(1->3)-Glc and beta-D-Galp-(1->6)-Glc, and beta-D-Galp-(1->3)-lactose and beta-D-Galp-(1-->6)-lactose. The enzyme accumulates beta(1-->6)-linked glycosides, particularly allolactose, at a late stage of reaction; Saccharolobus solfataricus [Petzelbauer 2000]
- hydrolase with broad specificity and noticeable glucan 1 -> 4-beta-D-glucosidase activity; Saccharolobus solfataricus [D'Auria 1996a]
- mutant enzyme E387G catalyzes transglycosylation reactions. In the transglycosylation reactions, 2-nitrophenyl beta-D-glucopyranoside is used as the donor and different aryl and alkyl mono- and disaccharide substrates containing alpha- and beta-glycosidic linkages are used as acceptors. The formation of the beta-1,3 linkage is observed with acceptors containing the 2-nitrophenyl group, while beta-1,6-disaccharides are predominant with 4-nitrophenyl beta-D-glucoside. When a beta linkage of the acceptor is between two sugars, as for the formation of trisaccharides, the beta-1,3 acceptors possess affinity for the donor active site and are also partially hydrolyzed. The beta-1,4-based acceptor furnish only linear trisaccharides, albeit in very poor yield. The presence of alpha linkages in the acceptors induces beta-1,6 glycosylation despite the nature ofthe aglycons. In these cases, the yield is higher with the increasing lipophilic nature of the aglycon; however, the yield depends on the dimensions and nature of this group. In fact, while maltose as free disaccharide givse very poor yields of trisaccharide products, 33% yield is reached with 4-nitrophenyl alpha-D-glucopyranoside; Saccharolobus solfataricus [Trincone 2005]
- no activity with alpha-L-arabinofuranoside linked to ginsenoside Rc; Saccharolobus solfataricus, Saccharolobus solfataricus DSM 1617 [Choi 2018]
- the enzyme catalyzes the conversion of lactose to hexyl-beta-D-galactoside in hexanol (transgalactosylation reaction); Saccharolobus solfataricus, Saccharolobus solfataricus P2 [Hansson 2002a]
- the enzyme catalyzes the enzymatic synthesis of 2-beta-D-galactopyranosyloxyethyl methacrylate starting from 2-hydroxyethyl methacrylate and 4-nitrophenyl-beta-D-galactopyranoside; Saccharolobus solfataricus [Santin 1996]
- the enzyme has broad specificity, accommodating both gluco- and galacto-configured substrates; Saccharolobus solfataricus, Saccharolobus solfataricus P2 [Gloster 2004]
- the enzyme hydrolyzes a variety of low-molecular-weight, beta-linked glycosides. Chromogenic beta-D-galactosides and beta-D-glucosides are hydrolyzed at a common active site. beta-Glucosides and beta-fucosides represent the preferred substrates; Saccharolobus solfataricus, Saccharolobus solfataricus P2 [Grogan 1991]
- the enzyme performs the transfer glucose, galactose and fucose from different donors; Saccharolobus solfataricus, Saccharolobus solfataricus DSM 5833 [Tricone 1995]
- the enzyme shows broad specificity for beta-D-gluco-, fuco- and galactosides. It hydrolyses a large number of beta-linked glycoside dimers and oligomers; chromogenic beta-glucosides and beta-fucosides are the preferred substrates, and kinetic analysis indicates that they bind to a common catalytic site. The order of catalytic efficiency is beta 1-3 > beta 1-4 > beta 1-6 and cellotetraose > cellotriose > cellobiose for glucose dimers and oliogomers respectively. The cleavage occurres at the non-reducing end of the oligosaccharide, and the enzyme shows noticeable specificity also for the aglycone part of substrates. The enzyme from Sulfolobus solfataricus strain MT-4 is defined as a true glycosyl hydrolase with remarkable exo-glucosidase activity; Saccharolobus solfataricus, Saccharolobus solfataricus MT-4 / DSM 5833 [Nucci 1993]
- the specific hydrolytic activity for the wild type enzyme follows the order ginsenoside F2 > Rb1 > C-O > C-Y > Rb2 > Rd > C-Mc> C-Mc1; Saccharolobus solfataricus, Saccharolobus solfataricus DSM 1617 [Choi 2018]
- the transfer of the galactosyl group from lactose to acceptors such as lactose or D-glucose rather than water is significant for both enzymes and depends on the initial lactose concentration as well as the time-dependent substrate/product ratio during batchwise lactose conversion; Saccharolobus solfataricus [Petzelbauer 1999]
- wide substrate specificity. Active on aryl-beta-galactose, -fucose, -glucose and -xylose and on di- and oligosaccharides. Among glucose dimers are hydrolysed in the order of decreasing activity: beta-(1,3), beta-(1,4), beta-(1,6). Ssbeta-Gly is an exo-acting enzyme with a preference for cellotetraose; Saccharolobus solfataricus [Cobucci-Ponzano 2003]
- 2,4-dinitrophenyl beta-D-glucopyranoside + H2O -> 2,4-dinitrophenol + D-glucopyranose; Saccharolobus solfataricus [Gloster 2006, Perugino 2003]
- 2-nitrophenyl beta-D-galactopyranoside + H2O -> 2-nitrophenol + beta-D-galactopyranose; Saccharolobus solfataricus, Saccharolobus solfataricus MT4 [D'Auria 1996a, D'Auria 1999, Moracci 1996, Cobucci-Ponzano 2002, Bismuto 2003, Moracci 1995, D'Auria 1996b, Huneke 1999, Petzelbauer 1999, Bismuto 1997, Briante 2000, Bismuto 1999]
- 2-nitrophenyl beta-D-galactopyranoside + H2O -> 2-nitrophenol + beta-D-galactose; Saccharolobus solfataricus [D'Auria 1997b]
- 2-nitrophenyl beta-D-galactopyranoside + H2O -> 2-nitrophenol + D-galactopyranose; Saccharolobus solfataricus [Perugino 2003]
- 2-nitrophenyl beta-D-galactoside + H2O -> 2-nitrophenol + beta-D-galactose; Saccharolobus solfataricus [Pouwels 2000, Noh 2009]
- 2-nitrophenyl beta-D-glucopyranoside + H2O -> 2-nitrophenol + D-glucopyranose; Saccharolobus solfataricus [Cobucci-Ponzano 2010, Perugino 2003]
- 2-nitrophenyl beta-D-glucoside + H2O -> 2-nitrophenol + beta-D-glucose; Saccharolobus solfataricus, Saccharolobus solfataricus MT4 [Moracci 1996, Noh 2009]
- 2-nitrophenyl beta-D-xylopyranoside + H2O -> 2-nitrophenol + D-xylopyranose; Saccharolobus solfataricus [Perugino 2003]
- 2-nitrophenyl beta-galactoside + H2O -> 2-nitrophenol + D-galactose; Saccharolobus solfataricus, Saccharolobus solfataricus DSM 1617 [Nguyen 2016]
- 3beta-[beta-D-glucopyranosyl-(1->2)-beta-D-glucopyranosyloxy]-20-[beta-D-glucopyranosyl-(1->6)-beta-D-glucopyranosyloxy]dammar-24-en-12beta-ol + H2O -> ginsenoside Rd + D-glucose (i.e. ginsenoside Rb1); Saccharolobus solfataricus [Noh 2009]
- 4-methylumbelliferyl beta-D-fucopyranoside + H2O -> 4-methylumbelliferone + beta-D-fucopyranose; Saccharolobus solfataricus [Corbett 2001]
- 4-methylumbelliferyl beta-D-fucoside + H2O -> 4-methylumbelliferol + D-fucose; Saccharolobus solfataricus [Hancock 2005]
- 4-methylumbelliferyl beta-D-fucoside + H2O -> 4-methylumbelliferone + beta-D-fucose; Saccharolobus solfataricus [Hancock 2005]
- 4-methylumbelliferyl beta-D-galactopyranoside + H2O -> 4-methylumbelliferone + beta-D-galactopyranose; Saccharolobus solfataricus [Corbett 2001]
- 4-methylumbelliferyl beta-D-galactoside + H2O -> 4-methylumbelliferone + beta-D-galactose; Saccharolobus solfataricus, Saccharolobus solfataricus P2 [Hancock 2005]
- 4-methylumbelliferyl beta-D-galacturonate + H2O -> 4-methylumbelliferone + beta-D-galacturonate; Saccharolobus solfataricus [Hancock 2005]
- 4-methylumbelliferyl beta-D-glucopyranoside + H2O -> 4-methylumbelliferone + beta-D-glucopyranose; Saccharolobus solfataricus [Corbett 2001]
- 4-methylumbelliferyl beta-D-glucoside + H2O -> 4-methylumbelliferol + D-glucose; Saccharolobus solfataricus, Saccharolobus solfataricus P2 [Hancock 2005]
- 4-methylumbelliferyl beta-D-glucoside + H2O -> 4-methylumbelliferone + beta-D-glucose; Saccharolobus solfataricus, Saccharolobus solfataricus P2 [Hancock 2005]
- 4-methylumbelliferyl beta-D-glucuronic acid + H2O -> 4-methylumbelliferone + beta-D-glucuronic acid; Saccharolobus solfataricus [Corbett 2001]
- 4-methylumbelliferyl beta-D-glucuronide + H2O -> 4-methylumbelliferol + D-glucose; Saccharolobus solfataricus [Hancock 2005]
- 4-methylumbelliferyl beta-D-mannopyranoside + H2O -> 4-methylumbelliferone + beta-D-mannopyranose; Saccharolobus solfataricus [Corbett 2001]
- 4-methylumbelliferyl beta-D-mannoside + H2O -> 4-methylumbelliferol + D-mannose; Saccharolobus solfataricus [Hancock 2005]
- 4-methylumbelliferyl beta-D-mannoside + H2O -> 4-methylumbelliferone + beta-D-mannose; Saccharolobus solfataricus, Saccharolobus solfataricus P2 [Hancock 2005]
- 4-methylumbelliferyl beta-D-xylopyranoside + H2O -> 4-methylumbelliferone + beta-D-xylopyranose; Saccharolobus solfataricus [Corbett 2001]
- 4-methylumbelliferyl beta-D-xyloside + H2O -> 4-methylumbelliferol + D-xylose; Saccharolobus solfataricus [Hancock 2005]
- 4-methylumbelliferyl beta-D-xyloside + H2O -> 4-methylumbelliferone + beta-D-xylose; Saccharolobus solfataricus [Hancock 2005]
- 4-methylumbelliferyl-beta-D-glucopyranoside + H2O -> 4-methylumbelliferone + beta-D-glucopyranose; Saccharolobus solfataricus [Cobucci-Ponzano 2010]
- 4-methylumbelliferyl-beta-D-xylopyranoside + H2O -> 4-methylumbelliferone + beta-D-xylopyranose; Saccharolobus solfataricus [Cobucci-Ponzano 2010]
- 4-nitrophenyl alpha-L-arabinopyranoside + H2O -> 4-nitrophenol + alpha-L-fucopyranose (14% of the activity compared to 4-nitrophenyl-beta-D-galactopyranoside); Saccharolobus solfataricus, Saccharolobus solfataricus P2 [Grogan 1991]
- 4-nitrophenyl beta-cellobioside + 2 H2O -> 4-nitrophenol + 2 beta-D-glucose; Saccharolobus solfataricus [D'Auria 1996a]
- 4-nitrophenyl beta-D-fucopyranoside + H2O -> 4-nitrophenol + beta-D-fucopyranose; Saccharolobus solfataricus [Moracci 1995, Huneke 1999]
- 4-nitrophenyl beta-D-fucopyranoside + H2O -> 4-nitrophenol + beta-D-fucopyranose (73% of the activity compared to 4-nitrophenyl-beta-D-galactopyranoside); Saccharolobus solfataricus, Saccharolobus solfataricus P2 [Grogan 1991]
- 4-nitrophenyl beta-D-fucoside + H2O -> 4-nitrophenol + beta-D-fucose; Saccharolobus solfataricus, Saccharolobus solfataricus MT4 [D'Auria 1996a, Moracci 1996]
- 4-nitrophenyl beta-D-fucoside + H2O -> 4-nitrophenol + D-fucose; Saccharolobus solfataricus [Hancock 2005]
- 4-nitrophenyl beta-D-galactopyranoside + H2O -> 4-nitrophenol + beta-D-galactopyranose; Saccharolobus solfataricus, Saccharolobus solfataricus MT4, Saccharolobus solfataricus P2 [D'Auria 1996a, Moracci 1996, Grogan 1991, Moracci 1995, Huneke 1999, Hamon 1996, Bismuto 2004]
- 4-nitrophenyl beta-D-galactopyranoside + H2O -> 4-nitrophenol + D-galactose; Saccharolobus solfataricus, Saccharolobus solfataricus P2 [Kaper 2002]
- 4-nitrophenyl beta-D-galactoside + H2O -> 4-nitrophenol + beta-D-galactose; Saccharolobus solfataricus, Saccharolobus solfataricus P2 [D'Auria 1996a, Pouwels 2000, Noh 2009, Hancock 2005]
- 4-nitrophenyl beta-D-galactoside + H2O -> 4-nitrophenol + beta-D-galactose (the enzyme shows constant donor selectivity (Vmax ratio of the 4-nitrophenyl-beta-D-glucoside and 4-nitrophenyl-beta-D-galactoside) as the temperature increased); Saccharolobus solfataricus [Hansson 2002b]
- 4-nitrophenyl beta-D-galactoside -> 4-nitrophenol + beta-D-galactose (LacS shows 70% hydrolytic activity on nitrophenyl-beta-glucoside relative to the activity on nitrophenyl-beta-galactoside); Saccharolobus solfataricus, Saccharolobus solfataricus P2 [Hansson 2002a]
- 4-nitrophenyl beta-D-glucopyranoside + H2O -> 4-nitrophenol + beta-D-glucopyranose; Saccharolobus solfataricus [Hamon 1996]
- 4-nitrophenyl beta-D-glucopyranoside + H2O -> 4-nitrophenol + beta-D-glucose; Saccharolobus solfataricus, Saccharolobus solfataricus 98/2 [Haseltine 1999a, Febbraio 1997]
- 4-nitrophenyl beta-D-glucopyranoside + H2O -> 4-nitrophenol + D-glucopyranose; Saccharolobus solfataricus, Saccharolobus solfataricus P2 [D'Auria 1996a, Cobucci-Ponzano 2010, Bismuto 2003, Moracci 1995, Huneke 1999, Kaper 2002, Gloster 2004, Perugino 2003]
- 4-nitrophenyl beta-D-glucopyranoside + H2O -> 4-nitrophenol + D-glucopyranose (52% of the activity compared to 4-nitrophenyl-beta-D-galactopyranoside); Saccharolobus solfataricus, Saccharolobus solfataricus P2 [Grogan 1991]
- 4-nitrophenyl beta-D-glucopyranoside + H2O -> 4-nitrophenol + D-glucose; Saccharolobus solfataricus, Saccharolobus solfataricus P2 [Haseltine 1999b]
- 4-nitrophenyl beta-D-glucoside + H2O -> 4-nitrophenol + beta-D-glucose; Saccharolobus solfataricus, Saccharolobus solfataricus MT4 [D'Auria 1996a, Moracci 1996, Pouwels 2000, Febbraio 1997, Noh 2009]
- 4-nitrophenyl beta-D-glucoside + H2O -> 4-nitrophenol + beta-D-glucose (the enzyme shows constant donor selectivity (Vmax ratio of the 4-nitrophenyl-beta-D-glucoside and 4-nitrophenyl-beta-D-galactoside) as the temperature increases); Saccharolobus solfataricus [Hansson 2002b]
- 4-nitrophenyl beta-D-glucoside + H2O -> 4-nitrophenol + D-glucose; Saccharolobus solfataricus, Saccharolobus solfataricus DSM 1617 [Shin 2017]
- 4-nitrophenyl beta-D-glucoside + H2O -> 4-nitrophenol + D-glucose (highest activity); Saccharolobus solfataricus, Saccharolobus solfataricus DSM 1617 [Nguyen 2016]
- 4-nitrophenyl beta-D-glucoside + H2O -> 4-nitrophenyl + D-glucose; Saccharolobus solfataricus [Hancock 2005]
- 4-nitrophenyl beta-D-glucoside -> 4-nitrophenol + beta-D-glucose (LacS shows 70% hydrolytic activity on nitrophenyl-beta-glucoside relative to the activity on nitrophenyl-beta-galactoside); Saccharolobus solfataricus, Saccharolobus solfataricus P2 [Hansson 2002a]
- 4-nitrophenyl beta-D-glucuronide + H2O -> 4-nitrophenol + D-glucose; Saccharolobus solfataricus [Hancock 2005]
- 4-nitrophenyl beta-D-mannoside + H2O -> 4-nitrophenol + D-mannose; Saccharolobus solfataricus [Hancock 2005]
- 4-nitrophenyl beta-D-xylopyranoside + H2O -> 4-nitrophenol + beta-D-xylopyranose; Saccharolobus solfataricus [Cobucci-Ponzano 2010]
- 4-nitrophenyl beta-D-xyloside + H2O -> 4-nitrophenol + D-xylose; Saccharolobus solfataricus [Hancock 2005]
- 4-nitrophenyl cellobioside + H2O -> 4-nitrophenol + cellobiose; Saccharolobus solfataricus [D'Auria 1996a]
- cellobiose + H2O -> 2 beta-D-glucose; Saccharolobus solfataricus [Moracci 1995, Noh 2009]
- cellobiose + H2O -> 2 D-glucose; Saccharolobus solfataricus, Saccharolobus solfataricus MT-4 / DSM 5833 [Nucci 1993, Perugino 2003]
- cellobiose + H2O -> beta-D-glucose + beta-D-glucose; Saccharolobus solfataricus [Briante 2000]
- cellobiose + H2O -> D-glucose + D-glucose; Saccharolobus solfataricus, Saccharolobus solfataricus P2 [D'Auria 1996b, Kaper 2002]
- cellotetraose + H2O -> ?; Saccharolobus solfataricus, Saccharolobus solfataricus MT-4 / DSM 5833 [Nucci 1993]
- cellotetraose + H2O -> cellotriose + D-glucose; Saccharolobus solfataricus [Moracci 1995]
- cellotriose + H2O -> ?; Saccharolobus solfataricus, Saccharolobus solfataricus MT-4 / DSM 5833 [Nucci 1993]
- gentiobiose + H2O -> 2 beta-D-glucose; Saccharolobus solfataricus [Noh 2009]
- ginsenoside C-Mc + H2O -> ?; Saccharolobus solfataricus, Saccharolobus solfataricus DSM 1617 [Shin 2017, Choi 2018]
- ginsenoside C-Mc1 + H2O -> ginsenoside C-K + D-glucose + L-arabinofuranose; Saccharolobus solfataricus, Saccharolobus solfataricus DSM 1617 [Shin 2017, Choi 2018]
- ginsenoside C-O + H2O -> ginsenoside C-K + D-glucose + L-arabinopyranose; Saccharolobus solfataricus [Shin 2017, Choi 2018]
- ginsenoside C-Y + H2O -> ginsenoside C-K + L-arabinopyranose; Saccharolobus solfataricus [Shin 2017, Choi 2018]
- ginsenoside F2 + H2O -> ginsenoside C-K + D-glucose (highest activity); Saccharolobus solfataricus [Shin 2017, Choi 2018]
- ginsenoside Rb1 + H2O -> ginsenoside C-K + D-glucose; Saccharolobus solfataricus [Shin 2017, Choi 2018]
- ginsenoside Rb2 + H2O -> ginsenoside C-K + D-glucose + L-arabinopyranose; Saccharolobus solfataricus [Shin 2017, Choi 2018]
- ginsenoside Rb2 + H2O -> ginsenoside Rd + L-arabinopyranose (i.e. 3beta-[beta-D-glucopyranosyl-(1->2)-beta-D glucopyranosyloxy]-20-[alpha-L-arabinopyranosyl-(1->6)-beta-D glucopyranosyloxy]dammar-24-en-12beta-ol); Saccharolobus solfataricus [Noh 2009]
- ginsenoside Rc + H2O -> ginsenoside C-K + D-glucose + L-arabinofuranose; Saccharolobus solfataricus [Shin 2017, Choi 2018]
- ginsenoside Rc + H2O -> ginsenoside Mc + L-arabinofuranose (i.e. 3beta-[beta-D-glucopyranosyl-(1->2)-beta-D glucopyranosyloxy]-20-[alpha-L-arabinofuranosyl-(1->6)-beta-D glucopyranosyloxy]dammar-24-en-12beta-ol); Saccharolobus solfataricus [Noh 2009]
- ginsenoside Rd + H2O -> ginsenoside C-K + ?; Saccharolobus solfataricus [Shin 2017]
- ginsenoside Rd + H2O -> ginsenoside C-K + D-glucose; Saccharolobus solfataricus [Shin 2017, Choi 2018]
- ginsenoside Rd + H2O -> ginsenoside K + D-glucose (i.e. 3beta-[beta-D-glucopyranosyl-(1->2)-beta-D-glucopyranosyloxy]-20-(beta-D-glucopyranosyloxy)dammar-24-en-12beta-ol); Saccharolobus solfataricus [Noh 2009]
- hesperidin + H2O -> ?; Saccharolobus solfataricus, Saccharolobus solfataricus DSM 1617 [Shin 2017]
- lactose + H2O -> beta-D-glucose + beta-D-galactose; Saccharolobus solfataricus [Noh 2009]
- lactose + H2O -> D-glucose + D-galactose; Saccharolobus solfataricus, Saccharolobus solfataricus P2, Saccharolobus solfataricus DSM 1617 [Kaper 2002, Petzelbauer 1999, Petzelbauer 2002a, Petzelbauer 2002b, Nguyen 2016]
- laminaribiose + H2O -> 3 beta-D-glucose; Saccharolobus solfataricus [Noh 2009]
- laminaribiose + H2O -> ?; Saccharolobus solfataricus [Moracci 1995]
- naringin + H2O -> ?; Saccharolobus solfataricus, Saccharolobus solfataricus DSM 1617 [Shin 2017]
- oleuropein + H2O i.e. (4S,5E,6S)-4-[2-[2-(3,4-dihydroxyphenyl)ethoxy]-2-oxoethyl]-5-ethylidene-6-[[(2S,3R,4S,5S,6R)-3,4,5-trihydroxy-6-(hydroxymethyl)-2-tetrahydropyranyl]oxy]-4H-pyran-3-carboxylic acid methyl ester. The biotransformation produces unstable aglycone species formed by oleuropein hydrolysis that gives rise to the formation of hydroxytyrosol, at the operative temperatures of the bioreactor. The results of the biotransformation at 70°C showed that the main products are hydroxytyrosol, and glucose, being the oleuropein aglycone present in low amount at the end of reaction; products: oleuropein aglycone + D-glucopyranose; Saccharolobus solfataricus [Briante 2000]
- rebaudioside A + H2O -> steviol + D-glucose (negligible activity); Saccharolobus solfataricus, Saccharolobus solfataricus DSM 1617 [Nguyen 2016]
- rubusoside + H2O -> steviol + D-glucose (44.2% yield); Saccharolobus solfataricus, Saccharolobus solfataricus DSM 1617 [Nguyen 2016]
- stevioside + H2O -> steviol + D-glucose; Saccharolobus solfataricus [Nguyen 2016]

References:
[D'Auria 1996a] D'Auria, S.; Morana, A.; Febbraio, F.; Vaccaro, C.; De Rosa, M.; Nucci, R. Functional and structural properties of the homogeneous beta-glycosidase from the extreme thermoacidophilic archaeon Sulfolobus solfataricus expressed in Saccharomyces cerevisiae (1996), Protein Expr. Purif., 7, 299-308.
[Cobucci-Ponzano 2010] Cobucci-Ponzano, B.; Aurilia, V.; Riccio, G.; Henrissat, B.; Coutinho, P.M.; Strazzulli, A.; Padula, A.; Corsaro, M.M.; Pieretti, G.; Pocsfalvi, G.; Fiume, I.; Cannio, R.; Rossi, M.; Moracci, M. A new archaeal beta-glycosidase from Sulfolobus solfataricus: seeding a novel retaining beta-glycan-specific glycoside hydrolase family along with the human non-lysosomal glucosylceramidase GBA2 (2010), J. Biol. Chem., 285, 20691-20703.
[D'Auria 1997a] D'Auria, S.; Barone, R.; Rossi, M.; Nucci, R.; Barone, G.; Fessas, D.; Bertoli, E.; Tanfani, F. Effects of temperature and SDS on the structure of beta-glycosidase from the thermophilic archaeon Sulfolobus solfataricus (1997), Biochem. J., 323, 833-840.
[D'Auria 1999] D'Auria, S.; Nucci, R.; Rossi, M.; Gryczynski, I.; Gryczynski, Z.; Lakowicz, J.R. The beta-glycosidase from the hyperthermophilic archaeon Sulfolobus solfataricus: enzyme activity and conformational dynamics at temperatures above 100 degrees C (1999), Biophys. Chem., 81, 23-31.
[Haseltine 1999a] Haseltine, C.; Montalvo-Rodriguez, R.; Carl, A.; Bini, E.; Blum, P. Extragenic pleiotropic mutations that repress glycosyl hydrolase expression in the hyperthermophilic archaeon Sulfolobus solfataricus (1999), Genetics, 152, 1353-1361.
[Aguilar 1997] Aguilar, C.F. Sanderson, I.; Moracci, M.; Ciaramella, M.; Nucci, R.; Rossi, M.; Pearl, L.H.: Crystal structure of the beta-glycosidase from the hyperthermophilic archeon Sulfolobus solfataricus: resilience as a key factor in thermostability (1997), J. Mol. Biol., 271, 789-802.
[Moracci 1996] Moracci, M.; Capalbo, L.; Ciaramella, M.; Rossi, M. Identification of two glutamic acid residues essential for catalysis in the beta-glycosidase from the thermoacidophilic archaeon Sulfolobus solfataricus (1996), Protein Eng., 9, 1191-1195.
[D'Auria 1997b] D'Auria, S.; Rossi, M.; Nucci, R.; Irace, G.; Bismuto, E. Perturbation of conformational dynamics, enzymatic activity, and thermostability of beta-glycosidase from archaeon Sulfolobus solfataricus by pH and sodium dodecyl sulfate detergent (1997), Proteins, 27, 71-79.
[Cobucci-Ponzano 2002] Cobucci-Ponzano, B.; Moracci, M.; Lauro, B.; Ciaramella, M.; DAvino, R.; Rossi, M. Ionic network at the C-terminus of the beta-glycosidase from the hyperthermophilic archaeon Sulfolobus solfataricus: Functional role in the quaternary structure thermal stabilization (2002), Proteins, 48, 98-106.
[Bismuto 2003] Bismuto, E.; Febbraio, F.; Limongelli, S.; Briante, R.; Nucci, R. Dynamic fluorescence studies of β-glycosidase mutants from Sulfolobus solfataricus: Effects of single mutations on protein thermostability (2003), Proteins, 51, 10-20.
[Grogan 1991] Grogan, D.W. Evidence that beta-galactosidase of Sulfolobus solfataricus is only one of several activities of a thermostable beta-D-glycosidase (1991), Appl. Environ. Microbiol., 57, 1644-1649.
[Shames 2000] Shames, A.I.; Nucci, R.; D'Auria, S.; Febbraio, F.; Vaccaro, C.; Lozinsky, E.; Rossi, M.; Likhtenshtein, G.I. EPR spin labeling study of conformational transitions of beta-glycosidase from the hyperthermophilic archaeon Sulfolobus solfataricus expressed in Escherichia coli (2000), Appl. Magn. Reson., 18, 515-526.
[Cobucci-Ponzano 2003] Cobucci-Ponzano, B., Perugino, G., Trincone, A., Mazzone, M., Di Lauro, B., Giordano, A., Rossi, M., Moracci, M. Applications in biocatalysis of glycosyl hydrolases from the hyperthermophilic archaeon Sulfolobus solfataricus (2003), Biocatal. Biotransform., 21, 215-221.
[Moracci 1995] Moracci, M.; Nucci, R.; Febbraio, F.; Vaccaro, C.; Vespa, N.; La Cara, F.; Rossi, M. Expression and extensive characterization of a beta-glycosidase from the extreme thermoacidophilic archaeon Sulfolobus solfataricus in Escherichia coli: authenticity of the recombinant enzyme (1995), Enzyme Microb. Technol., 17, 992-997.
[Pouwels 2000] Pouwels, J.; Moracci, M.; Cobucci-Ponzano, B.; Perugino, G.; van der Oost, J.; Kaper, T.; Lebbink, J.H.; de Vos, W.M.; Ciaramella, M.; Rossi, M. Activity and stability of hyperthermophilic enzymes: a comparative study on two archaeal beta-glycosidases (2000), Extremophiles, 4, 157-164.
[D'Auria 1996b] D'Auria, S.; Pellino, F.; La Cara, F.; Barone, R.; Rossi, M.; Nucci, R. Immobilization on chitosan of a thermophilic beta-glycosidase expressed in Saccharomyces cerevisiae (1996), Appl. Biochem. Biotechnol., 61, 157-166.
[Tricone 1995] Tricone, A.; Improta, R.; Gambacorta, A. Enzymatic synthesis of polyol- and masked polyol-glycosides using beta-glycosidase of Sulfolobus (1995), Biocatal. Biotransform., 12, 77-88.
[Huneke 1999] Huneke, F.-U.; Nucci, R.; Cowan, D. Effect of water miscible organic solvents on kinetics of a thermostable beta-glycosidase (1999), Biocatal. Biotransform., 17, 251-267.
[Hansson 2002a] Hansson, T.; Adlercreutz, P. Enzymatic synthesis of hexyl glycosides from lactose at low water activity and high temperature using hyperthermostable beta-glycosidases (2002), Biocatal. Biotransform., 20, 167-178.
[Kaper 2002] Kaper, T.; Brouns, S.J.; Geerling, A.C.; De Vos, W.M.; Van der Oost, J. DNA family shuffling of hyperthermostable beta-glycosidases (2002), Biochem. J., 368, 461-470.
[Febbraio 1997] Febbraio, F.; Barone, R.; D'Auria, S.; Rossi, M.; Nucci, R.; Piccialli, G.; De Napoli, L.; Orru, S.; Pucci, P. Identification of the active site nucleophile in the thermostable beta-glycosidase from the archaeon Sulfolobus solfataricus expressed in Escherichia coli (1997), Biochemistry, 36, 3068-3075.
[Catanzano 1998] Catanzano, F.; Graziano, G.; De Paola, B.; Barone, G.; D'Auria, S.; Rossi, M.; Nucci, R. Guanidine-induced denaturation of beta-glycosidase from Sulfolobus solfataricus expressed in Escherichia coli (1998), Biochemistry, 37, 14484-14490.
[Gloster 2004] Gloster, T.M.; Roberts, S.; Ducros, V.M.; Perugino, G.; Rossi, M.; Hoos, R.; Moracci, M.; Vasella, A.; Davies, G.J. Structural studies of the beta-glycosidase from Sulfolobus solfataricus in complex with covalently and noncovalently bound inhibitors (2004), Biochemistry, 43, 6101-6109.
[Gloster 2006] Gloster, T.M.; Roberts, S.; Perugino, G.; Rossi, M.; Moracci, M.; Panday, N.; Terinek, M.; Vasella, A.; Davies, G.J. Structural, kinetic, and thermodynamic analysis of glucoimidazole-derived glycosidase inhibitors (2006), Biochemistry, 45, 11879-11884.
[Hamon 1996] Hamon, V.; Dallet, S.; Legoy, M.D. The pressure-dependence of two beta-glucosidases with respect to their thermostability (1996), Biochim. Biophys. Acta, 1294, 195-203.
[D'Auria 1989] D'Auria, S.; Moracci, M.; Febbraio, F.; Tanfani, F.; Nucci, R.; Rossi, M. Structure-function studies on beta-glycosidase from Sulfolobus solfataricus. Molecular bases of thermostability (1989), Biochimie, 80, 949-957.
[Noh 2009] Noh, K.H.; Son, J.W.; Kim, H.J., Oh, D.K. Ginsenoside compound K production from ginseng root extract by a thermostable beta-glycosidase from Sulfolobus solfataricus (2009), Biosci. Biotechnol. Biochem., 73, 316-321.
[Morana 1995] Morana, A.; Moracci, M.; Ottombrino, A.; Ciaramella, M.; Rossi, M.; De Rosa, M. Industrial-scale production and rapid purification of an archaeal beta-glycosidase expressed in Saccharomyces cerevisiae (1995), Biotechnol. Appl. Biochem., 22, 261-268.
[Santin 1996] Santin, M.; Rosso, F.; Sada, A.; Peluso, G.; Improta, R.; Trincone, A. Enzymatic synthesis of 2-beta-D-galactopyranosyloxy ethyl methacrylate (GalEMA) by the thermophilic archeon Sulfolobus solfataricus (1996), Biotechnol. Bioeng., 49, 217-222.
[Petzelbauer 1999] Petzelbauer, I.; Nidetzky, B.; Haltrich, D.; Kulbe, K.D. Development of an ultra-high-temperature process for the enzymatic hydrolysis of lactose. I. The properties of two thermostable beta-glycosidases (1999), Biotechnol. Bioeng., 64, 322-332.
[Petzelbauer 2000] Petzelbauer, I.; Zeleny, R.; Reiter, A.; Kulbe, K.D.; Nidetzky, B. Development of an ultra-high-temperature process for the enzymatic hydrolysis of lactose: II. Oligosaccharide formation by two thermostable beta-glycosidases (2000), Biotechnol. Bioeng., 69, 140-149.
[Petzelbauer 2002a] Petzelbauer, I.; Splechtna, B.; Nidetzky, B. Development of an ultrahigh-temperature process for the enzymatic hydrolysis of lactose. III. Utilization of two thermostable beta-glycosidases in a continuous ultrafiltration membrane reactor and galacto-oligosaccharide formation under steady-state conditions (2002), Biotechnol. Bioeng., 77, 394-404.
[Petzelbauer 2002b] Petzelbauer, I.; Kuhn, B.; Splechtna, B.; Kulbe, K.D.; Nidetzky, B. Development of an ultrahigh-temperature process for the enzymatic hydrolysis of lactose. IV. Immobilization of two thermostable beta-glycosidases and optimization of a packed-bed reactor for lactose conversion (2002), Biotechnol. Bioeng., 77, 619-631.
[Hansson 2002b] Hansson, T.; Adlercreutz, P. The temperature influences the ratio of glucosidase and galactosidase activities of beta-glycosidases (2002), Biotechnol. Lett., 24, 1465-1471.
[Trincone 2005] Trincone, A.; Giordano, A.; Perugino, G.; Rossi, M.; Moracci, M. Highly productive autocondensation and transglycosylation reactions with Sulfolobus solfataricus glycosynthase (2005), Chembiochem, 6, 1431-1437.
[Hancock 2005] Hancock, S.M.; Corbett, K.; Fordham-Skelton, A.P.; Gatehouse, J.A.; Davis, B.G. Developing promiscuous glycosidases for glycoside synthesis: residues W433 and E432 in Sulfolobus solfataricus beta-glycosidase are important glucoside- and galactoside-specificity determinants (2005), Chembiochem, 6, 866-875.
[Reuter 1999] Reuter, S.; Rusborg Nygaard, A.; Zimmermann, W. beta-Galactooligosaccharide synthesis with beta-galactosidases from Sulfolobus solfataricus, Aspergillus oryzae, and Escherichia coli (1999), Enzyme Microb. Technol., 25, 509-516.
[Bismuto 2004] Bismuto, E.; Nucci, R.; Febbraio, F.; Tanfani, F.; Gentile, F.; Briante, R.; Scire, A.; Bertoli, E.; Amodeo, P. Effects induced by mono- and divalent cations on protein regions responsible for thermal adaptation in beta-glycosidase from Sulfolobus solfataricus (2004), Eur. Biophys. J., 33, 38-49.
[Bismuto 1997] Bismuto, E.; Irace, G.; D'Auria, S.; Rossi, M.; Nucci, R. Multitryptophan-fluorescence-emission decay of beta-glycosidase from the extremely thermophilic archaeon Sulfolobus solfataricus (1997), Eur. J. Biochem., 244, 53-58.
[Corbett 2001] Corbett, K.; Fordham-Skelton, A.P.; Gatehouse, J.A.; Davis, B.G. Tailoring the substrate specificity of the beta-glycosidase from the thermophilic archaeon Sulfolobus solfataricus (2001), FEBS Lett., 509, 355-360.
[Haseltine 1999b] Haseltine, C.; Montalvo-Rodriguez, R.; Bini, E.; Carl, A.; Blum, P. Coordinate transcriptional control in the hyperthermophilic archaeon Sulfolobus solfataricus (1999), J. Bacteriol., 181, 3920-3927.
[D'Auria 1996c] D'Auria, S.; Rossi, M.; Barone, G.; Catanzano, F.; Del Vecchio, P.; Graziano, G.; Nucci, R. Temperature-induced denaturation of beta-glycosidase from the archaeon Sulfolobus solfataricus (1996), J. Biochem., 120, 292-300.
[Febbraio 2003] Febbraio, F.; Andolfo, A.; Tanfani, F.; Briante, R.; Gentile, F.; Formisano, S.; Vaccaro, C.; Scire, A.; Bertoli, E.; Pucci, P.; Nucci, R. Thermal stability and aggregation of Sulfolobus solfataricus beta-glycosidase are dependent upon the N-epsilon-methylation of specific lysyl residues: critical role of in vivo post-translational modifications (2003), J. Biol. Chem., 279, 10185-10194.
[Briante 2000] Briante, R.; La Cara, F.; Febbraio, F.; Barone, R.; Piccialli, G.; Carolla, R.; Mainolfi, P.; De Napoli, L.; Patumi, M.; Fontanazza, G.; Nucci, R. Hydrolysis of oleuropein by recombinant beta-glycosidase from hyperthermophilic archaeon Sulfolobus solfataricus immobilised on chitosan matrix (2000), J. Biotechnol., 77, 275-286.
[Lozinsky 2002] Lozinsky, E.; Febbraio, F.; Shames, A.I.; Likhtenshtein, G.I.; Bismuto, E.; Nucci, R. Heterogeneity in the structural dynamics of Sulfolobus solfataricus beta-glycosidase revealed by electron paramagnetic resonance and frequency domain fluorometry (2002), Protein Sci., 11, 2535-2544.
[Bismuto 2000] Bismuto, E.; Martelli, P.L.; Casadio, R.; Irace, G. Tryptophanyl fluorescence lifetime distribution of hyperthermophilic beta-glycosidase from molecular dynamics simulation: a comparison with the experimental data (2000), Protein Sci., 9, 1730-1742.
[Bismuto 1999] Bismuto, E.; Nucci, R.; Rossi, M.; Irace, G. Structural and dynamic aspects of beta-glycosidase from mesophilic and thermophilic bacteria by multitryptophanyl emission decay studies (1999), Proteins, 35, 163-172.
[Tricone 2001] Tricone, A.M.; Pagnotta, E.; Rossi, M.; Mazzone, M.; Moracci., M. Enzymatic synthesis of 2-deoxy-beta-glucosides and stereochemistry of beta-glycosidase from Sulfolobus solfataricus on glucal (2001), Tetrahedron Asymmetry, 12, 2783-2787.
[Nucci 1993] Nucci, R.; Moracci, M.; Vaccaro, C.; Vespa, N.; Rossi, M. Exo-glucosidase activity and substrate specificity of the beta-glycosidase isolated from the extreme thermophile Sulfolobus solfataricus (1993), Biotechnol. Appl. Biochem., 17, 239-250.
[Perugino 2003] Perugino, G.; Trincone, A.; Giordano, A.; van der Oost, J.; Kaper, T.; Rossi, M.; Moracci, M. Activity of hyperthermophilic glycosynthases is significantly enhanced at acidic pH (2003), Biochemistry, 42, 8484-8493.
[Shin 2017] Shin, K.C.; Choi, H.Y.; Seo, M.J.; Oh, D.K. Improved conversion of ginsenoside Rb to compound K by semi-rational design of Sulfolobus solfataricus beta-glycosidase (2017), AMB Express, 7, 186 .
[Nguyen 2016] Nguyen, T.T.; Kim, S.B.; Kim, N.M.; Kang, C.; Chung, B.; Park, J.S.; Kim, D. Production of steviol from steviol glucosides using beta-glycosidase from Sulfolobus solfataricus (2016), Enzyme Microb. Technol., 93-94, 157-165 .
[Choi 2018] Choi, J.H.; Shin, K.C.; Oh, D.K. An L213A variant of beta-glycosidase from Sulfolobus solfataricus with increased alpha-L-arabinofuranosidase activity converts ginsenoside Rc to compound K (2018), PLoS ONE, 13, e0191018 .
[Shin 2015] Shin, K.; Choi, H.; Seo, M.; Oh, D. Compound K production from red ginseng extract by beta-glycosidase from Sulfolobus solfataricus supplemented with alpha-L-arabinofuranosidase from Caldicellulosiruptor saccharolyticus (2015), PLoS ONE, 10, e0145876 .